RARB
Type: protein
Organism: Homo sapiens
Identifier: P10826
Protein name: Retinoic acid receptor beta

Curated causal relations that act on it:
- GATA6 (Transcription factor GATA-6) increases the expression of RARB (indirect).
  Evidence (PMID 24317510; Homo sapiens, CACO-2 cell): Many GATA6-dependent genes lacked nearby binding sites but several strongly dependent, synexpressed and GATA6-bound genes encode TFs such as MYC, HES1, RARB and CDX2.
- RXRA (Retinoic acid receptor RXR-alpha) up-regulates RARB by binding.
  Evidence (PMID 1310351; Homo sapiens): Here we report that the transcriptional activity of rar and rxr can be reciprocally modulated by direct interactions between the two proteins
- RXRB (Retinoic acid receptor RXR-beta) up-regulates RARB by binding.
  Evidence (PMID 1310351; Homo sapiens): Here we report that the transcriptional activity of rar and rxr can be reciprocally modulated by direct interactions between the two proteins.
- THR (protein family: THRA, THRB) up-regulates RARB by binding.
  Evidence (PMID 15650024; Homo sapiens; inferred from family member): Ee report that the retinoic acid receptors (rars), a distinct class of nuclear receptors, are also efficient heterodimer partners for trs
- THR (protein family: THRA, THRB) up-regulates the activity of RARB by binding.
  Evidence (PMID 15650024; Homo sapiens; inferred from family member): We report that the retinoic acid receptors (rars), a distinct class of nuclear receptors, are also efficient heterodimer partners for trs
- THRA (Thyroid hormone receptor alpha) up-regulates RARB by binding.
  Evidence (PMID 15650024; Homo sapiens): Ee report that the retinoic acid receptors (rars), a distinct class of nuclear receptors, are also efficient heterodimer partners for trs
- 4-{[(5,5,8,8-tetramethyl-5,6,7,8-tetrahydronaphthalen-2-yl)carbonyl]amino}benzoic acid (chemical) up-regulates the activity of RARB by chemical activation.
  Evidence (PMID 19058965; Chlorocebus aethiops, COS-7 cell): Tazarotene and its analogue 8 are RAR-β,γ selective acetylenic retinoids, whereas analogue 9 is very active on the three subtypes.
- 9-cis-retinoic acid (chemical) up-regulates the activity of RARB by chemical activation.
  Evidence (PMID 18321241; Homo sapiens): Alitretinoin (9-cis-retinoic acid) is a unique panagonist retinoid, capable of binding to all six known retinoid receptors (RAR-alpha, -beta, -gamma, and RXR-alpha, -beta, -gamma).
- adapalene (chemical) up-regulates the activity of RARB by chemical activation.
  Evidence (PMID 30836068; Homo sapiens, epidermis): Adapalene, the third-generation synthetic retinoid,selectively bound to specific RAR, thus activating genes responsible forcellular differentiation. It showed greatest affinity for subtypes RARβindermalfibroblasts (Kd value 34 nM) and RARγin the epidermis (Kdvalue 130 nM)
- all-trans-retinoic acid (small molecule) up-regulates the activity of RARB by chemical activation.
  Evidence (PMID 17132853; Homo sapiens): The physiological effects of retinoic acids (RAs) are mediated by members of two families of nuclear receptors, the retinoic acid receptors (RARs) and the retinoid X receptors (RXRs), which are encoded by three distinct human genes, RXRalpha, RXRbeta, and RXRgamma.
  Evidence (PMID 19058965; Chlorocebus aethiops, COS-7 cell): Tazarotene and its analogue 8 are RAR-β,γ selective acetylenic retinoids, whereas analogue 9 is very active on the three subtypes.
- tazarotene (chemical) up-regulates the activity of RARB by chemical activation.
  Evidence (PMID 19058965; Chlorocebus aethiops): Tazarotene and its analogue 8 are RAR-β,γ selective acetylenic retinoids, whereas analogue 9 is very active on the three subtypes.
- PBRM1 (Protein polybromo-1) increases the expression of RARB by transcriptional regulation (indirect).
  Evidence (PMID 15601824; Homo sapiens): We found that baf180 deficiency leads to a decreased expression of select target genes, such as s100a13 and ra targets rar_2 and crabpii in heart tissues.
- RXRB (Retinoic acid receptor RXR-beta) increases the expression of RARB by transcriptional regulation (indirect).
  Evidence (PMID 1310351; Homo sapiens): Here we report that the transcriptional activity of rar and rxr can be reciprocally modulated by direct interactions between the two proteins